TAF5 (TAF5 RNA polymerase II, TATA box binding protein (TBP)-associated factor, 100kDa)
Signalling relations curated in SPIKE. Organism: Homo sapiens.

- Member of: TAFs (family)
- Interacts with: TAF1 (IP) [PMID 16713569]